Curated chemical-gene interactions, Comparative Toxicogenomics Database (part 2 of 3)
Organism: Mus musculus

- [monoethyl phthalate co-treated with mono-(2-ethylhexyl)phthalate co-treated with monobutyl phthalate co-treated with monoisononylphthalate co-treated with mono-isobutyl phthalate co-treated with the compound] affects the expression of FRZB mRNA (PMID 39752319)
- [monoethyl phthalate co-treated with mono-(2-ethylhexyl)phthalate co-treated with mono-isobutyl phthalate co-treated with monoisononylphthalate co-treated with the compound] results in decreased expression of FSHR mRNA (PMID 31884101)
- [monoethyl phthalate co-treated with mono-(2-ethylhexyl)phthalate co-treated with monobutyl phthalate co-treated with monoisononylphthalate co-treated with mono-isobutyl phthalate co-treated with the compound] affects the expression of GAS6 mRNA (PMID 39752319)
- [monoethyl phthalate co-treated with mono-(2-ethylhexyl)phthalate co-treated with monobutyl phthalate co-treated with monoisononylphthalate co-treated with mono-isobutyl phthalate co-treated with the compound] affects the expression of GCLM mRNA (PMID 39752319)
- [monoethyl phthalate co-treated with mono-(2-ethylhexyl)phthalate co-treated with monobutyl phthalate co-treated with monoisononylphthalate co-treated with mono-isobutyl phthalate co-treated with the compound] affects the expression of GCNT1 mRNA (PMID 39752319)
- [monoethyl phthalate co-treated with mono-(2-ethylhexyl)phthalate co-treated with monobutyl phthalate co-treated with monoisononylphthalate co-treated with mono-isobutyl phthalate co-treated with the compound] affects the expression of GGH mRNA (PMID 39752319)
- [monoethyl phthalate co-treated with mono-(2-ethylhexyl)phthalate co-treated with monobutyl phthalate co-treated with monoisononylphthalate co-treated with mono-isobutyl phthalate co-treated with the compound] affects the expression of GLUL mRNA (PMID 39752319)
- [monoethyl phthalate co-treated with mono-(2-ethylhexyl)phthalate co-treated with monobutyl phthalate co-treated with monoisononylphthalate co-treated with mono-isobutyl phthalate co-treated with the compound] affects the expression of GMNN mRNA (PMID 39752319)
- [monoethyl phthalate co-treated with mono-(2-ethylhexyl)phthalate co-treated with monobutyl phthalate co-treated with monoisononylphthalate co-treated with mono-isobutyl phthalate co-treated with the compound] affects the expression of GPAM mRNA (PMID 39752319)
- [monoethyl phthalate co-treated with mono-(2-ethylhexyl)phthalate co-treated with mono-isobutyl phthalate co-treated with monoisononylphthalate co-treated with the compound] results in decreased expression of GPX1 mRNA (PMID 31884101)
- [monoethyl phthalate co-treated with mono-(2-ethylhexyl)phthalate co-treated with monobutyl phthalate co-treated with monoisononylphthalate co-treated with mono-isobutyl phthalate co-treated with the compound] affects the expression of GPX7 mRNA (PMID 39752319)
- [monoethyl phthalate co-treated with mono-(2-ethylhexyl)phthalate co-treated with monobutyl phthalate co-treated with monoisononylphthalate co-treated with mono-isobutyl phthalate co-treated with the compound] affects the expression of GREM1 mRNA (PMID 39752319)
- [monoethyl phthalate co-treated with mono-(2-ethylhexyl)phthalate co-treated with mono-isobutyl phthalate co-treated with monoisononylphthalate co-treated with the compound] results in increased expression of GSR mRNA (PMID 31884101)
- [monoethyl phthalate co-treated with mono-(2-ethylhexyl)phthalate co-treated with monobutyl phthalate co-treated with monoisononylphthalate co-treated with mono-isobutyl phthalate co-treated with the compound] affects the expression of H1F4 mRNA (PMID 39752319)
- [monoethyl phthalate co-treated with mono-(2-ethylhexyl)phthalate co-treated with monobutyl phthalate co-treated with monoisononylphthalate co-treated with mono-isobutyl phthalate co-treated with the compound] affects the expression of H2AC10 mRNA (PMID 39752319)
- [monoethyl phthalate co-treated with mono-(2-ethylhexyl)phthalate co-treated with monobutyl phthalate co-treated with monoisononylphthalate co-treated with mono-isobutyl phthalate co-treated with the compound] affects the expression of H2AX mRNA (PMID 39752319)
- [monoethyl phthalate co-treated with mono-(2-ethylhexyl)phthalate co-treated with monobutyl phthalate co-treated with monoisononylphthalate co-treated with mono-isobutyl phthalate co-treated with the compound] affects the expression of H3C3 mRNA (PMID 39752319)
- [monoethyl phthalate co-treated with mono-(2-ethylhexyl)phthalate co-treated with monobutyl phthalate co-treated with monoisononylphthalate co-treated with mono-isobutyl phthalate co-treated with the compound] affects the expression of HEYL mRNA (PMID 39752319)
- [monoethyl phthalate co-treated with mono-(2-ethylhexyl)phthalate co-treated with monobutyl phthalate co-treated with monoisononylphthalate co-treated with mono-isobutyl phthalate co-treated with the compound] affects the expression of HMGB2 mRNA (PMID 39752319)
- [monoethyl phthalate co-treated with mono-(2-ethylhexyl)phthalate co-treated with monobutyl phthalate co-treated with monoisononylphthalate co-treated with mono-isobutyl phthalate co-treated with the compound] affects the expression of HMMR mRNA (PMID 39752319)
- [monoethyl phthalate co-treated with mono-(2-ethylhexyl)phthalate co-treated with monobutyl phthalate co-treated with monoisononylphthalate co-treated with mono-isobutyl phthalate co-treated with the compound] affects the expression of HNRNPA1 mRNA (PMID 39752319)
- [monoethyl phthalate co-treated with mono-(2-ethylhexyl)phthalate co-treated with monobutyl phthalate co-treated with monoisononylphthalate co-treated with mono-isobutyl phthalate co-treated with the compound] results in increased expression of HP mRNA (PMID 39150890)
- [monoethyl phthalate co-treated with mono-(2-ethylhexyl)phthalate co-treated with monobutyl phthalate co-treated with monoisononylphthalate co-treated with mono-isobutyl phthalate co-treated with the compound] affects the expression of HPGD mRNA (PMID 39752319)
- [monoethyl phthalate co-treated with mono-(2-ethylhexyl)phthalate co-treated with mono-isobutyl phthalate co-treated with monoisononylphthalate co-treated with the compound] results in decreased expression of HSD17B1 mRNA (PMID 31884101)
- [monoethyl phthalate co-treated with mono-(2-ethylhexyl)phthalate co-treated with monobutyl phthalate co-treated with monoisononylphthalate co-treated with mono-isobutyl phthalate co-treated with the compound] results in decreased expression of HSD3B1 mRNA (PMID 39150890)
- [monoethyl phthalate co-treated with mono-(2-ethylhexyl)phthalate co-treated with mono-isobutyl phthalate co-treated with monoisononylphthalate co-treated with the compound] results in decreased expression of HSD3B1 mRNA (PMID 31884101)
- Colforsin inhibits the reaction [[monobutyl phthalate co-treated with the compound co-treated with mono-(2-ethylhexyl)phthalate co-treated with monoisononylphthalate] results in decreased expression of HSD3B2 mRNA] (PMID 31015488)
- [monobutyl phthalate co-treated with the compound co-treated with mono-(2-ethylhexyl)phthalate co-treated with monoisononylphthalate] results in decreased expression of HSD3B2 mRNA (PMID 31015488)
- [monoethyl phthalate co-treated with mono-(2-ethylhexyl)phthalate co-treated with monobutyl phthalate co-treated with monoisononylphthalate co-treated with mono-isobutyl phthalate co-treated with the compound] affects the expression of IGFBP2 mRNA (PMID 39752319)
- [monoethyl phthalate co-treated with mono-(2-ethylhexyl)phthalate co-treated with monobutyl phthalate co-treated with monoisononylphthalate co-treated with mono-isobutyl phthalate co-treated with the compound] affects the expression of IL25 mRNA (PMID 39752319)
- [monoethyl phthalate co-treated with mono-(2-ethylhexyl)phthalate co-treated with monobutyl phthalate co-treated with monoisononylphthalate co-treated with mono-isobutyl phthalate co-treated with the compound] affects the expression of INCENP mRNA (PMID 39752319)
- [monoethyl phthalate co-treated with mono-(2-ethylhexyl)phthalate co-treated with monobutyl phthalate co-treated with monoisononylphthalate co-treated with mono-isobutyl phthalate co-treated with the compound] affects the expression of IRF2BPL mRNA (PMID 39752319)
- [monoethyl phthalate co-treated with mono-(2-ethylhexyl)phthalate co-treated with monobutyl phthalate co-treated with monoisononylphthalate co-treated with mono-isobutyl phthalate co-treated with the compound] affects the expression of ITGA6 mRNA (PMID 39752319)
- [monoethyl phthalate co-treated with mono-(2-ethylhexyl)phthalate co-treated with monobutyl phthalate co-treated with monoisononylphthalate co-treated with mono-isobutyl phthalate co-treated with the compound] affects the expression of IZUMO4 mRNA (PMID 39752319)
- [monoethyl phthalate co-treated with mono-(2-ethylhexyl)phthalate co-treated with monobutyl phthalate co-treated with monoisononylphthalate co-treated with mono-isobutyl phthalate co-treated with the compound] affects the expression of JAM3 mRNA (PMID 39752319)
- [monoethyl phthalate co-treated with mono-(2-ethylhexyl)phthalate co-treated with monobutyl phthalate co-treated with monoisononylphthalate co-treated with mono-isobutyl phthalate co-treated with the compound] affects the expression of KAT2B mRNA (PMID 39752319)
- [monoethyl phthalate co-treated with mono-(2-ethylhexyl)phthalate co-treated with monobutyl phthalate co-treated with monoisononylphthalate co-treated with mono-isobutyl phthalate co-treated with the compound] affects the expression of KCNK1 mRNA (PMID 39752319)
- [monoethyl phthalate co-treated with mono-(2-ethylhexyl)phthalate co-treated with monobutyl phthalate co-treated with monoisononylphthalate co-treated with mono-isobutyl phthalate co-treated with the compound] affects the expression of KCTD14 mRNA (PMID 39752319)
- [monoethyl phthalate co-treated with mono-(2-ethylhexyl)phthalate co-treated with monobutyl phthalate co-treated with monoisononylphthalate co-treated with mono-isobutyl phthalate co-treated with the compound] affects the expression of KDELR2 mRNA (PMID 39752319)
- [monoethyl phthalate co-treated with mono-(2-ethylhexyl)phthalate co-treated with monobutyl phthalate co-treated with monoisononylphthalate co-treated with mono-isobutyl phthalate co-treated with the compound] affects the expression of KIF15 mRNA (PMID 39752319)
- [monoethyl phthalate co-treated with mono-(2-ethylhexyl)phthalate co-treated with monobutyl phthalate co-treated with monoisononylphthalate co-treated with mono-isobutyl phthalate co-treated with the compound] affects the expression of KIF5B mRNA (PMID 39752319)
- [monoethyl phthalate co-treated with mono-(2-ethylhexyl)phthalate co-treated with monobutyl phthalate co-treated with monoisononylphthalate co-treated with mono-isobutyl phthalate co-treated with the compound] affects the expression of KIFC1 mRNA (PMID 39752319)
- [monoethyl phthalate co-treated with mono-(2-ethylhexyl)phthalate co-treated with monobutyl phthalate co-treated with monoisononylphthalate co-treated with mono-isobutyl phthalate co-treated with the compound] affects the expression of KITL mRNA (PMID 39752319)
- [monoethyl phthalate co-treated with mono-(2-ethylhexyl)phthalate co-treated with monobutyl phthalate co-treated with monoisononylphthalate co-treated with mono-isobutyl phthalate co-treated with the compound] affects the expression of KNSTRN mRNA (PMID 39752319)
- [monoethyl phthalate co-treated with mono-(2-ethylhexyl)phthalate co-treated with monobutyl phthalate co-treated with monoisononylphthalate co-treated with mono-isobutyl phthalate co-treated with the compound] affects the expression of KPNA2 mRNA (PMID 39752319)
- [monoethyl phthalate co-treated with mono-(2-ethylhexyl)phthalate co-treated with monobutyl phthalate co-treated with monoisononylphthalate co-treated with mono-isobutyl phthalate co-treated with the compound] affects the expression of KRT79 mRNA (PMID 39752319)
- [monoethyl phthalate co-treated with mono-(2-ethylhexyl)phthalate co-treated with monobutyl phthalate co-treated with monoisononylphthalate co-treated with mono-isobutyl phthalate co-treated with the compound] affects the expression of LAYN mRNA (PMID 39752319)
- [monoethyl phthalate co-treated with mono-(2-ethylhexyl)phthalate co-treated with mono-isobutyl phthalate co-treated with monoisononylphthalate co-treated with the compound] results in decreased expression of LHCGR mRNA (PMID 31884101)
- [monobutyl phthalate co-treated with the compound co-treated with mono-(2-ethylhexyl)phthalate co-treated with monoisononylphthalate] results in decreased expression of LHR mRNA (PMID 31015488)
- [monoethyl phthalate co-treated with mono-(2-ethylhexyl)phthalate co-treated with monobutyl phthalate co-treated with monoisononylphthalate co-treated with mono-isobutyl phthalate co-treated with the compound] affects the expression of LOXL1 mRNA (PMID 39752319)
- [monoethyl phthalate co-treated with mono-(2-ethylhexyl)phthalate co-treated with monobutyl phthalate co-treated with monoisononylphthalate co-treated with mono-isobutyl phthalate co-treated with the compound] affects the expression of LRRC59 mRNA (PMID 39752319)
- [monoethyl phthalate co-treated with mono-(2-ethylhexyl)phthalate co-treated with monobutyl phthalate co-treated with monoisononylphthalate co-treated with mono-isobutyl phthalate co-treated with the compound] affects the expression of LRRN1 mRNA (PMID 39752319)
- [monoethyl phthalate co-treated with mono-(2-ethylhexyl)phthalate co-treated with monobutyl phthalate co-treated with monoisononylphthalate co-treated with mono-isobutyl phthalate co-treated with the compound] affects the expression of LSM2 mRNA (PMID 39752319)
- [monoethyl phthalate co-treated with mono-(2-ethylhexyl)phthalate co-treated with monobutyl phthalate co-treated with monoisononylphthalate co-treated with mono-isobutyl phthalate co-treated with the compound] affects the expression of MAD2L1 mRNA (PMID 39752319)
- [monoethyl phthalate co-treated with mono-(2-ethylhexyl)phthalate co-treated with monobutyl phthalate co-treated with monoisononylphthalate co-treated with mono-isobutyl phthalate co-treated with the compound] affects the expression of MAP2 mRNA (PMID 39752319)
- [monoethyl phthalate co-treated with mono-(2-ethylhexyl)phthalate co-treated with monobutyl phthalate co-treated with monoisononylphthalate co-treated with mono-isobutyl phthalate co-treated with the compound] affects the expression of MARK1 mRNA (PMID 39752319)
- [monoethyl phthalate co-treated with mono-(2-ethylhexyl)phthalate co-treated with monobutyl phthalate co-treated with monoisononylphthalate co-treated with mono-isobutyl phthalate co-treated with the compound] affects the expression of MCM3 mRNA (PMID 39752319)
- [monoethyl phthalate co-treated with mono-(2-ethylhexyl)phthalate co-treated with monobutyl phthalate co-treated with monoisononylphthalate co-treated with mono-isobutyl phthalate co-treated with the compound] affects the expression of MEG3 mRNA (PMID 39752319)
- [monoethyl phthalate co-treated with mono-(2-ethylhexyl)phthalate co-treated with monobutyl phthalate co-treated with monoisononylphthalate co-treated with mono-isobutyl phthalate co-treated with the compound] affects the expression of MFSD2A mRNA (PMID 39752319)
- [monoethyl phthalate co-treated with mono-(2-ethylhexyl)phthalate co-treated with monobutyl phthalate co-treated with monoisononylphthalate co-treated with mono-isobutyl phthalate co-treated with the compound] results in increased expression of MGLL mRNA (PMID 39150890)
- [monoethyl phthalate co-treated with mono-(2-ethylhexyl)phthalate co-treated with monobutyl phthalate co-treated with monoisononylphthalate co-treated with mono-isobutyl phthalate co-treated with the compound] affects the expression of MGST1 mRNA (PMID 39752319)
- [monoethyl phthalate co-treated with mono-(2-ethylhexyl)phthalate co-treated with monobutyl phthalate co-treated with monoisononylphthalate co-treated with mono-isobutyl phthalate co-treated with the compound] affects the expression of MIS18BP1 mRNA (PMID 39752319)
- [monoethyl phthalate co-treated with mono-(2-ethylhexyl)phthalate co-treated with monobutyl phthalate co-treated with monoisononylphthalate co-treated with mono-isobutyl phthalate co-treated with the compound] affects the expression of MKI67 mRNA (PMID 39752319)
- [monoethyl phthalate co-treated with mono-(2-ethylhexyl)phthalate co-treated with mono-isobutyl phthalate co-treated with monoisononylphthalate co-treated with the compound] results in decreased expression of MKI67 mRNA (PMID 31884101)
- [monoethyl phthalate co-treated with mono-(2-ethylhexyl)phthalate co-treated with monobutyl phthalate co-treated with monoisononylphthalate co-treated with mono-isobutyl phthalate co-treated with the compound] affects the expression of MMP3 mRNA (PMID 39752319)
- [monoethyl phthalate co-treated with mono-(2-ethylhexyl)phthalate co-treated with monobutyl phthalate co-treated with monoisononylphthalate co-treated with mono-isobutyl phthalate co-treated with the compound] affects the expression of MNS1 mRNA (PMID 39752319)
- [monoethyl phthalate co-treated with mono-(2-ethylhexyl)phthalate co-treated with monobutyl phthalate co-treated with monoisononylphthalate co-treated with mono-isobutyl phthalate co-treated with the compound] affects the expression of MRPS21 mRNA (PMID 39752319)
- [monoethyl phthalate co-treated with mono-(2-ethylhexyl)phthalate co-treated with monobutyl phthalate co-treated with monoisononylphthalate co-treated with mono-isobutyl phthalate co-treated with the compound] affects the expression of NCAPG mRNA (PMID 39752319)
- [monoethyl phthalate co-treated with mono-(2-ethylhexyl)phthalate co-treated with monobutyl phthalate co-treated with monoisononylphthalate co-treated with mono-isobutyl phthalate co-treated with the compound] affects the expression of NCAPH mRNA (PMID 39752319)
- [monoethyl phthalate co-treated with mono-(2-ethylhexyl)phthalate co-treated with monobutyl phthalate co-treated with monoisononylphthalate co-treated with mono-isobutyl phthalate co-treated with the compound] affects the expression of NDUFS4 mRNA (PMID 39752319)
- [monoethyl phthalate co-treated with mono-(2-ethylhexyl)phthalate co-treated with monobutyl phthalate co-treated with monoisononylphthalate co-treated with mono-isobutyl phthalate co-treated with the compound] affects the expression of NEK10 mRNA (PMID 39752319)
- [monoethyl phthalate co-treated with mono-(2-ethylhexyl)phthalate co-treated with monobutyl phthalate co-treated with monoisononylphthalate co-treated with mono-isobutyl phthalate co-treated with the compound] affects the expression of NPEPPS mRNA (PMID 39752319)
- [monoethyl phthalate co-treated with mono-(2-ethylhexyl)phthalate co-treated with monobutyl phthalate co-treated with monoisononylphthalate co-treated with mono-isobutyl phthalate co-treated with the compound] affects the expression of NPM1 mRNA (PMID 39752319)
- [monoethyl phthalate co-treated with mono-(2-ethylhexyl)phthalate co-treated with monobutyl phthalate co-treated with monoisononylphthalate co-treated with mono-isobutyl phthalate co-treated with the compound] affects the expression of NPY1R mRNA (PMID 39752319)
- [monoethyl phthalate co-treated with mono-(2-ethylhexyl)phthalate co-treated with mono-isobutyl phthalate co-treated with monoisononylphthalate co-treated with the compound] results in increased expression of NR1I3 mRNA (PMID 31884101)
- [monoethyl phthalate co-treated with mono-(2-ethylhexyl)phthalate co-treated with monobutyl phthalate co-treated with monoisononylphthalate co-treated with mono-isobutyl phthalate co-treated with the compound] affects the expression of NUP62CL mRNA (PMID 39752319)
- [monoethyl phthalate co-treated with mono-(2-ethylhexyl)phthalate co-treated with monobutyl phthalate co-treated with monoisononylphthalate co-treated with mono-isobutyl phthalate co-treated with the compound] affects the expression of NUSAP1 mRNA (PMID 39752319)
- [monoethyl phthalate co-treated with mono-(2-ethylhexyl)phthalate co-treated with monobutyl phthalate co-treated with monoisononylphthalate co-treated with mono-isobutyl phthalate co-treated with the compound] affects the expression of ODC1 mRNA (PMID 39752319)
- [monoethyl phthalate co-treated with mono-(2-ethylhexyl)phthalate co-treated with monobutyl phthalate co-treated with monoisononylphthalate co-treated with mono-isobutyl phthalate co-treated with the compound] affects the expression of PANK1 mRNA (PMID 39752319)
- [monoethyl phthalate co-treated with mono-(2-ethylhexyl)phthalate co-treated with monobutyl phthalate co-treated with monoisononylphthalate co-treated with mono-isobutyl phthalate co-treated with the compound] affects the expression of PBX1 mRNA (PMID 39752319)
- [monoethyl phthalate co-treated with mono-(2-ethylhexyl)phthalate co-treated with monobutyl phthalate co-treated with monoisononylphthalate co-treated with mono-isobutyl phthalate co-treated with the compound] affects the expression of PCLAF mRNA (PMID 39752319)
- [monoethyl phthalate co-treated with mono-(2-ethylhexyl)phthalate co-treated with monobutyl phthalate co-treated with monoisononylphthalate co-treated with mono-isobutyl phthalate co-treated with the compound] affects the expression of PCSK5 mRNA (PMID 39752319)
- [monoethyl phthalate co-treated with mono-(2-ethylhexyl)phthalate co-treated with monobutyl phthalate co-treated with monoisononylphthalate co-treated with mono-isobutyl phthalate co-treated with the compound] affects the expression of PIK3R1 mRNA (PMID 39752319)
- [monoethyl phthalate co-treated with mono-(2-ethylhexyl)phthalate co-treated with monobutyl phthalate co-treated with monoisononylphthalate co-treated with mono-isobutyl phthalate co-treated with the compound] affects the expression of PLA1A mRNA (PMID 39752319)
- [monoethyl phthalate co-treated with mono-(2-ethylhexyl)phthalate co-treated with monobutyl phthalate co-treated with monoisononylphthalate co-treated with mono-isobutyl phthalate co-treated with the compound] results in increased expression of PLIN1 mRNA (PMID 39150890)
- [monoethyl phthalate co-treated with mono-(2-ethylhexyl)phthalate co-treated with monobutyl phthalate co-treated with monoisononylphthalate co-treated with mono-isobutyl phthalate co-treated with the compound] affects the expression of PLIN2 mRNA (PMID 39752319)
- [monoethyl phthalate co-treated with mono-(2-ethylhexyl)phthalate co-treated with monobutyl phthalate co-treated with monoisononylphthalate co-treated with mono-isobutyl phthalate co-treated with the compound] affects the expression of PLK1 mRNA (PMID 39752319)
- [monoethyl phthalate co-treated with mono-(2-ethylhexyl)phthalate co-treated with monobutyl phthalate co-treated with monoisononylphthalate co-treated with mono-isobutyl phthalate co-treated with the compound] affects the expression of PLK4 mRNA (PMID 39752319)
- [monoethyl phthalate co-treated with mono-(2-ethylhexyl)phthalate co-treated with monobutyl phthalate co-treated with monoisononylphthalate co-treated with mono-isobutyl phthalate co-treated with the compound] affects the expression of PLTP mRNA (PMID 39752319)
- [monoethyl phthalate co-treated with mono-(2-ethylhexyl)phthalate co-treated with monobutyl phthalate co-treated with monoisononylphthalate co-treated with mono-isobutyl phthalate co-treated with the compound] results in increased expression of PLTP mRNA (PMID 39150890)
- [monoethyl phthalate co-treated with mono-(2-ethylhexyl)phthalate co-treated with monobutyl phthalate co-treated with monoisononylphthalate co-treated with mono-isobutyl phthalate co-treated with the compound] affects the expression of PLXNB1 mRNA (PMID 39752319)
- [monoethyl phthalate co-treated with mono-(2-ethylhexyl)phthalate co-treated with monobutyl phthalate co-treated with monoisononylphthalate co-treated with mono-isobutyl phthalate co-treated with the compound] affects the expression of PNOC mRNA (PMID 39752319)
- [monoethyl phthalate co-treated with mono-(2-ethylhexyl)phthalate co-treated with mono-isobutyl phthalate co-treated with monoisononylphthalate co-treated with the compound] results in decreased expression of PPARA mRNA (PMID 31884101)
- [monoethyl phthalate co-treated with mono-(2-ethylhexyl)phthalate co-treated with mono-isobutyl phthalate co-treated with monoisononylphthalate co-treated with the compound] results in increased expression of PPARD mRNA (PMID 31884101)
- [monoethyl phthalate co-treated with mono-(2-ethylhexyl)phthalate co-treated with mono-isobutyl phthalate co-treated with monoisononylphthalate co-treated with the compound] results in increased expression of PPARG mRNA (PMID 31884101)
- [monoethyl phthalate co-treated with mono-(2-ethylhexyl)phthalate co-treated with monobutyl phthalate co-treated with monoisononylphthalate co-treated with mono-isobutyl phthalate co-treated with the compound] affects the expression of PPIH mRNA (PMID 39752319)
- [monoethyl phthalate co-treated with mono-(2-ethylhexyl)phthalate co-treated with monobutyl phthalate co-treated with monoisononylphthalate co-treated with mono-isobutyl phthalate co-treated with the compound] affects the expression of PPM1L mRNA (PMID 39752319)
- [monoethyl phthalate co-treated with mono-(2-ethylhexyl)phthalate co-treated with monobutyl phthalate co-treated with monoisononylphthalate co-treated with mono-isobutyl phthalate co-treated with the compound] affects the expression of PRC1 mRNA (PMID 39752319)
- [monoethyl phthalate co-treated with mono-(2-ethylhexyl)phthalate co-treated with monobutyl phthalate co-treated with monoisononylphthalate co-treated with mono-isobutyl phthalate co-treated with the compound] affects the expression of PRDM1 mRNA (PMID 39752319)
- [monoethyl phthalate co-treated with mono-(2-ethylhexyl)phthalate co-treated with monobutyl phthalate co-treated with monoisononylphthalate co-treated with mono-isobutyl phthalate co-treated with the compound] affects the expression of PSMA3 mRNA (PMID 39752319)
- [monoethyl phthalate co-treated with mono-(2-ethylhexyl)phthalate co-treated with monobutyl phthalate co-treated with monoisononylphthalate co-treated with mono-isobutyl phthalate co-treated with the compound] affects the expression of PTTG1 mRNA (PMID 39752319)
- [monoethyl phthalate co-treated with mono-(2-ethylhexyl)phthalate co-treated with monobutyl phthalate co-treated with monoisononylphthalate co-treated with mono-isobutyl phthalate co-treated with the compound] affects the expression of RACK1 mRNA (PMID 39752319)
- [monoethyl phthalate co-treated with mono-(2-ethylhexyl)phthalate co-treated with monobutyl phthalate co-treated with monoisononylphthalate co-treated with mono-isobutyl phthalate co-treated with the compound] affects the expression of RAN mRNA (PMID 39752319)
- [monoethyl phthalate co-treated with mono-(2-ethylhexyl)phthalate co-treated with monobutyl phthalate co-treated with monoisononylphthalate co-treated with mono-isobutyl phthalate co-treated with the compound] affects the expression of RASL11A mRNA (PMID 39752319)
- [monoethyl phthalate co-treated with mono-(2-ethylhexyl)phthalate co-treated with monobutyl phthalate co-treated with monoisononylphthalate co-treated with mono-isobutyl phthalate co-treated with the compound] affects the expression of RBM3 mRNA (PMID 39752319)
- [monoethyl phthalate co-treated with mono-(2-ethylhexyl)phthalate co-treated with monobutyl phthalate co-treated with monoisononylphthalate co-treated with mono-isobutyl phthalate co-treated with the compound] affects the expression of RCN3 mRNA (PMID 39752319)

Compound: mono-benzyl phthalate (MeSH C103325)
